MNXR110612: R06884

Reaction: NADH + H(+) + bisphenol A + O2 = 2,2-bis(4-hydroxyphenyl)-1-propanol + NAD(+) + H2O
Mass and charge balanced.
Compounds:
- NADH (MNXM10; chebi:57945), C21H27N7O14P2, charge -2, SMILES NC(=O)C1=CN([C@@H]2O[C@H](COP(=O)([O-])OP(=O)([O-])OC[C@H]3O[C@@H](N4C=NC5=C4N=CN=C5N)[C@H](O)[C@@H]3O)[C@@H](O)[C@H]2O)C=CC1
- H(+) (MNXM1; mnx:PROTON), H, charge 1, SMILES [H+]
- bisphenol A (MNXM2643; chebi:33216), C15H16O2, charge 0, SMILES CC(C)(C1=CC=C(O)C=C1)C1=CC=C(O)C=C1
- O2 (MNXM735438; chebi:15379), O2, charge 0, SMILES O=O
- 2,2-bis(4-hydroxyphenyl)-1-propanol (MNXM3436; chebi:33613), C15H16O3, charge 0, SMILES CC(CO)(C1=CC=C(O)C=C1)C1=CC=C(O)C=C1
- NAD(+) (MNXM8; chebi:57540), C21H26N7O14P2, charge -1, SMILES NC(=O)C1=CC=C[N+]([C@@H]2O[C@H](COP(=O)([O-])OP(=O)([O-])OC[C@H]3O[C@@H](N4C=NC5=C4N=CN=C5N)[C@H](O)[C@@H]3O)[C@@H](O)[C@H]2O)=C1
- H2O (WATER; mnx:WATER), H2O, charge 0, SMILES [H]O[H]
EC numbers: 1.14.13.-

The same reaction in each source database:
- KEGG R06884: Bisphenol A + NADH + H+ + Oxygen <=> 2,2-Bis(4-hydroxyphenyl)-1-propanol + NAD+ + H2O
- Rhea 31567: bisphenol A + NADH + O2 + H(+) = 2,2-bis(4-hydroxyphenyl)-1-propanol + NAD(+) + H2O
- ModelSEED rxn04693 (R06884): NADH + O2 + H+ + Bisphenol A = H2O + NAD + 2,2-Bis(4-hydroxyphenyl)-1-propanol
